Nogales2020 - Genome-scale metabolic network of Pseudomonas putida (iJN1462) (BioModels BIOMD0000001093): Cyanoamino acid metabolism
Organism: Pseudomonas putida
3 reactions and 5 genes.
The model assigns no subsystems; reactions are grouped by the KEGG pathway of their KEGG reaction, so a group may be only a fragment of its pathway.

1. L-asparaginase, EC 3.5.1.38, 3.5.5.4, 3.5.1.1
   L-Asparagine + H2O → L-Aspartate + Ammonium  (cytosol)
   Genes: ansA [PP_0495] or PP_1160

2. L-asparaginase, EC 3.5.1.38, 3.5.5.4, 3.5.1.1
   L-Asparagine + H2O → L-Aspartate + Ammonium  (periplasm)
   Genes: ansB [PP_2453]

3. Glycine hydroxymethyltransferase, reversible, EC 2.1.2.1
   L-Serine + 5,6,7,8-Tetrahydrofolate → Glycine + H2O + 5,10-Methylenetetrahydrofolate  (cytosol)
   Genes: glyA-II [PP_0671] or glyA-I [PP_0322]